Drug: Idelalisib (JAN/USAN/INN)
KEGG drug D10560
Also called: Zydelig (TN)

[Properties]
Formula: C22H18FN7O
Exact mass: 415.1557
Mol weight: 415.42

[Efficacy]
Antineoplastic, Phosphatidylinositol 3-kinase inhibitor

[Diseases]
Chronic lymphocytic leukemia

[Targets]
PIK3CD

[Pathways of the targets]
PI3K-Akt signaling pathway (hsa04151)
Apoptosis (hsa04210)
B cell receptor signaling pathway (hsa04662)
Pathways in cancer (hsa05200)

[Metabolism]
Enzyme: CYP3A; UGT1A4

[Class]
Antineoplastic
DG03139  PI3K inhibitor
Metabolizing enzyme substrate
DG01633  CYP3A/CYP3A4 substrate
DG02924  UGT substrate
DG03182  UGT1A4 substrate

[Classification]
Anatomical Therapeutic Chemical (ATC) classification > L ANTINEOPLASTIC AND IMMUNOMODULATING AGENTS > L01 ANTINEOPLASTIC AGENTS > L01E PROTEIN KINASE INHIBITORS > L01EM Phosphatidylinositol-3-kinase (Pi3K) inhibitors > L01EM01 Idelalisib
USP drug classification > Antineoplastics > Molecular Target Inhibitors > Phosphatidylinositol-3-Kinase (PI3K) Inhibitors > Idelalisib
Drug groups > Antineoplastic > DG03139  PI3K inhibitor
Drug groups > Metabolizing enzyme substrate > DG01633  CYP3A/CYP3A4 substrate
Drug groups > Metabolizing enzyme substrate > DG02924  UGT substrate > DG03182  UGT1A4 substrate
Target-based classification of drugs > Enzymes > Transferases (EC2) > Phosphotransferase > PIK3CD
New drug approvals in the USA [br08319.html] > New molecular entities and new therapeutic biological products
New drug approvals in Europe [br08329.html] > European public assessment reports (EPAR) authorised medicine
New drug approvals in the USA, Europe and Japan [br08328.html] > Approval dates by FDA, EMA and PMDA
Drug metabolizing enzymes and transporters [br08309.html] > Drug metabolizing enzymes

[Comment]
ATC code: L01EM01
Product: D10560<US>

[Cross-references]
CAS: 870281-82-6
PubChem: 254741522
PDB-CCD: 40L[PDBj]
